Class: enzyme

Ligands:
- DAPK inhibitor 13 (inhibitor, inhibition; pIC50 6.6; human; PMID 20206532)
- URMC-099 (inhibitor, inhibition; pIC50 6.8; human; PMID 24044867)
- silmitasertib (inhibitor, inhibition; pIC50 7.8; human; PMID 21174434)

Target: death associated protein kinase 3
Family: Death-associated kinase (DAPK) family
Genes: human DAPK3; mouse Dapk3; rat Dapk3